Network: Integrin alphaVbeta1 signaling
KEGG network element N01982, Homo sapiens
Type: Reference

Definition:
(FN1,VTN,OPN) -> ITGAV+ITGB1 -> (Adaptor,FAK,Src)

Steps:
(1) (FN1,VTN,OPN) (FN1, VTN, SPP1) activates ITGAV+ITGB1 (ITGA5+ITGB1).
(2) ITGAV+ITGB1 activates (Adaptor,FAK,Src) ((((FLNA, FLNB), (TLN1, TLN2), (ACTN4, ACTN1), PXN, VCL, (FERMT1, FERMT2, FERMT3), (PARVA, PARVB, PARVG), (LIMS1, LIMS2)), PTK2, SRC)).

Genes:
- FN1; fibronectin 1 (GeneID 2335)
- VTN; vitronectin (GeneID 7448)
- SPP1; secreted phosphoprotein 1 (GeneID 6696)
- ITGA5; integrin subunit alpha 5 (GeneID 3678)
- ITGB1; integrin subunit beta 1 (GeneID 3688)
- FLNA; filamin A (GeneID 2316)
- FLNB; filamin B (GeneID 2317)
- TLN1; talin 1 (GeneID 7094)
- TLN2; talin 2 (GeneID 83660)
- ACTN4; actinin alpha 4 (GeneID 81)
- ACTN1; actinin alpha 1 (GeneID 87)
- PXN; paxillin (GeneID 5829)
- VCL; vinculin (GeneID 7414)
- FERMT1; FERM domain containing kindlin 1 (GeneID 55612)
- FERMT2; FERM domain containing kindlin 2 (GeneID 10979)
- FERMT3; FERM domain containing kindlin 3 (GeneID 83706)
- PARVA; parvin alpha (GeneID 55742)
- PARVB; parvin beta (GeneID 29780)
- PARVG; parvin gamma (GeneID 64098)
- LIMS1; LIM zinc finger domain containing 1 (GeneID 3987)
- LIMS2; LIM zinc finger domain containing 2 (GeneID 55679)
- PTK2; protein tyrosine kinase 2 (GeneID 5747)
- SRC; SRC proto-oncogene, non-receptor tyrosine kinase (GeneID 6714)

Network maps:
- Integrin signaling (nt06548)

Pathways:
- Integrin signaling (hsa04518)

References:
- Goodman SL and Picard M. Integrins as therapeutic targets. Trends Pharmacol Sci 33:405-12 (2012) doi:10.1016/j.tips.2012.04.002
- Takada Y et al. The integrins. Genome Biol 8:215 (2007) doi:10.1186/gb-2007-8-5-215
- Pang X et al. Targeting integrin pathways: mechanisms and advances in therapy. Signal Transduct Target Ther 8:1 (2023) doi:10.1038/s41392-022-01259-6
